tmtopsa (ZFIN:ZDB-GENE-030716-3)
GO-CAM causal activity model. Organism: Danio rerio.

Annotated activities:
- tmtopsa has photoreceptor activity [PMID 12670711]